Pathway figure: PKB associated signal transduction pathways
Paper: Time and Circumstances: Cancer Cell Metabolism at Various Stages of Disease Progression. Georg F. Weber. Front Oncol. 2016;6:257. PMC5149521, F3
Possible Homo sapiens genes, matched automatically to the figure's text: PDK1, MTOR, MDM2, GSK3B, BAD, EIF4E, CAD

Caption: PKB associated signal transduction pathways. PKB is an essential mediator of the lipid kinase signal transduction pathway. It exerts effects that lead to cell cycle progression, cell survival, and regulation of cell size. For each of these outcomes, multiple signaling intermediates synergize to induce the resultant biological effect. PI 3,4,5 P3, phosphatidylinositol 3,4,5-trisphosphate [adapted from Ref. ()].
